Ligand: Galactosidase, beta 1 (GLB1)
Organism: Homo sapiens

Receptors in cell-cell communication lists:
???: listed by Kirouac 2010